CYP2D6 (Homo sapiens): relations recorded in KEGG
Pathway Commons derived these pairs by rule from the database's reactions. Any PMIDs belong to those reactions, and may not test the pair.

CYP2D6 catalyses a step that precedes the step catalysed by PIPOX; PRDX6; SARDH.